Pathway figure: Unfolded Protein Response
Paper: Toxoplasma–host endoplasmic reticulum interaction: How T. gondii activates unfolded protein response and modulates immune response. Obed Cudjoe, et al. Curr Res Microb Sci. 2024;6(NA). PMC10861954, F3
Automatic matches of the figure's words to Homo sapiens gene names (unchecked): ATF4, EIF2A, ATF6

Caption: Unfolded Protein Response. The dissociation of BiP/ GRP78 away from the ER transmembrane signalling stress sensors triggers PERK, ATF6 and IRE–1α activation in response to ER stress. PERK, a type I transmembrane protein, handles the immediate ER stress response through its signalling pathway. Dimerization of PERK activates cytosolic kinase and trans-autophosphorylates eukaryotic translation-initiation factor 2α (eIF2α), inhibiting protein syntheses. However, phosphorylation of eIF2α (eIF2α-P) selectively increases ribosome translation downstream, leading to the translation of other mRNA subunits, including ATF4, which initiates an antioxidant response and regulates ER homeostasis. ATF6 is a 90 kDa type II ER transmembrane protein with a carboxyl terminus acting as an intraluminal sensor and an amino terminus acting as a bZIP transcription factor. Recruitment of GRP–78 from the luminal domain allows ATF6 to translocate from the endoplasmic reticulum to the Golgi apparatus, where it is cleaved by specialized enzymes (site–1 and site–2 proteases(SIP/S2P)) to release ATF6 cytosolic fragment, which increases gene production for ER-associated protein degradation (ERAD) and folding chaperones. IRE-1α is a type I transmembrane signal activator protein similar to PERK. It possesses both kinase and site–specific endoribonuclease (RNase) activity. ER stress causes IRE1 to dimerize, activate its kinase domain, and catalyzes the excision of a 26-base intron from the mRNA encoding the X–box binding protein 1 (XBP-1), regulating genes involved in ERAD and protein folding. Adapted from Sprenkle et al. (2017)
